# Hyperalgesia, Primary
Organism: Homo sapiens
Source: DisGeNet, disease

Members (83):
ADM, AGER, AGT, AIF1, ALOX12, ALOX5, AVP, BDKRB1, BDKRB2, CACNA1H, CACNA2D1, CALCA, CAMK2A, CARTPT, CCKBR, CCL2, CNR1, CNR2, COMT, CRHR1, CSK, CXCL8, DRD3, EDN1, FOS, GAL, GDNF, GFAP, GRIN1, GRIN2B, HMGB1, HOXD1, HTR2A, IGF1, IL10, IL1A, IL1B, IL1RN, IL6, INSR, ITGA2, KNG1, MAPK1, MAPK3, MAPK7, MAPK8, MAPK9, MC1R, MMP3, MPZ
NGF, NOS1, NOS2, NTF3, OPRM1, P2RX2, P2RX3, PDYN, PNOC, PRKCE, PRKCG, PRKCZ, PROK2, PROKR1, PTGER1, PTGS1, PTGS2, PTHLH, RAF1, SCN10A, SCN11A, SLC12A5, SPARC, SYN2, TAC1, TACR1, THBD, TNF, TNFRSF11B, TRPA1, TRPV1, TRPV4, VIP